Pathway figure: Drug transporters OAT1 and OAT3 have specific effects on multiple organs and gut microbiome as revealed by contextualized metabolic network reconstructions
Paper: Drug transporters OAT1 and OAT3 have specific effects on multiple organs and gut microbiome as revealed by contextualized metabolic network reconstructions. Neema Jamshidi, et al. Sci Rep. 2022;12:18308. PMC9622871, F8
Automatic matches of the figure's words to Homo sapiens gene names (unchecked): MB, RPE, GLUL
Automatic matches of the figure's words to Mus musculus gene names (unchecked): Mb, Rpe, Glul

Caption: Kidney-microbiome interactions revealed by analysis of reaction co-sets connects host (kidney) and gut microbial metabolic pathways via transport. Reaction co-sets provide a means of identifying functionally correlated pathways by delineation of groups of reactions that are linked together based upon flux correlations. The kidney-microbiome steady state flux space was interrogated in order to identify reaction co-sets involving the host as well as the microbiome, reflected as changes in the plasma metabolite concentrations. The illustrated central metabolic pathways centering around hexose and pentose sugar metabolism provide direct links between the host and microbiome. Links between glycolysis and the non-oxidative pentose phosphate pathway are directly coupled via inter-organismal (host-microbiome) transport of dihydroxyacetone phosphate and dihydroxyacetone. Other metabolites such as xanthine and L-alanine are present in some but not all of the co-sets for the four models (Oat1WT, Oat1KO, Oat3WT, Oat3KO), reflecting the condition/context dependence of the co-sets. Reactions with blue names are present in all four models (reactions with red names are present in one, two, or three models). Abbreviations are as follows, with those enzymes and transporters present in the microbiome as opposed to the host indicated as “x_mb (microbiome)”: ALATA_L l-alanine transaminase, PSERT phosphoserine transaminase, PGCD phosphoglycerate dehydrogenase, PSP_L phosphoserine phosphatase (l-serine), r0841 RU5P ER to cytosol transport, r0249 d-ribose-5-phosphate ketol-isomerase, r0840 R5P ER to cytosol transport, PPM phosphopentomutase, TKT1: Transketolase, RPEc ribulose 5-phosphate 3-epimerase, TKT2 transketolase, TRIOK triokinase, GLYALDDr d-Glyceraldehyde dehydrogenase, HPYRRy hydroxypyruvate reductase (NADPH), TPI triose-phosphate isomerase, XANt xanthine reversible transport, r0242 glycerone phosphate phosphohydrolase, DHAPtr dihydroxyacetone phosphate transport, XANt2_mb xanthine transport (microbiome), PPM_mb phosphopentomutase (microbiome), RPI_mb ribose phosphate isomerase (microbiome), RPE_mb ribulose 5-phosphate 3-epimerase (microbiome), TKT1_mb transketolase (microbiome), TKT2_mb transketolase (microbiome), TALA_mb transaldolase (microbiome), TPI_mb triose-phosphate isomerase (microbiome), GAPD_mb glyceraldehyde-3-phosphate dehydrogenase (microbiome), PGK_mb phosphoglycerate kinase (microbiome), ATPS4r_mb ATP synthase (microbiome), DHAt_mb dihydroxyacetone transport (microbiome), ALKP_mb alkaline phosphatase (microbiome), FBA_mb: Fructose-bisphosphate aldolase (microbiome), PFK_mb phosphofructokinase (microbiome), PYK_mb pyruvate kinase (microbiome), AKG alpha ketoglutarate, GLU-L l-glutamate, R1P ribose-1-phosphate, G3P glyceraldehyde 3-phosphate, XAN xanthine, DHAP dihydroxyacetone phosphate, DHA dihydroxyacetone, PYR pyruvate.
